Pathway: Parkinson disease
KEGG reference pathway map05012
Class: Human Diseases > Neurodegenerative disease

Parkinson disease (PD) is a progressive neurodegenerative movement disorder that results primarily from the death of dopaminergic (DA) neurons in the substantia nigra pars compacta (SNc). Both environmental factors and mutations in familial PD-linked genes such as SNCA, Parkin, DJ-1, PINK1 and LRRK2 are associated with PD pathogenesis. These pathogenic mutations and environmental factors are known to cause disease due to oxidative stress, intracellular Ca2+ homeostasis impairment, mitochondrial dysfunctions and altered protein handling compromising key roles of DA neuronal function and survival. The demise of DA neurons located in the SNc leads to a drop in the dopaminergic input to the striatum, which is hypothesized to impede movement by inducing hypo and hyper activity in striatal spiny projection neurons (SPNs) of the direct (dSPNs) and indirect (iSPNs) pathways in the basal ganglia, respectively.

## Interactions and regulation
* Key: -> activation, -| inhibition, => induced expression, =| repressed expression, --- binding, -+- dissociation, ..> indirect effect, -/- lost interaction, ... state change.
* UBE1/UBE1L --- UBB group (UBB, UBB_C, RP-L40e, RP-S27Ae)
* PARK2 -/- UBE2L3/UBE2L6; the complex of PSMA6 group (PSMA6, PSMA2, PSMA4, PSMA7, PSMA5, PSMA1, PSMA3, PSMB6, PSMB7, PSMB3, PSMB2, PSMB5, PSMB1, PSMB4) + PSMC2 group (PSMC2, PSMC1, PSMC4, PSMC6, PSMC3, PSMC5, PSMD2, PSMD1, PSMD3, PSMD9, PSMD12, PSMD11, PSMD6, PSMD7, PSMD13, PSMD4, PSMD14, PSMD8, RPN13, SHFM1); SNCA; GPR37; SEPT5; SNCAIP
* UBE2L3/UBE2L6 --- UBB group
* UBB group --- UBB group
* SNCA -| the complex of PSMA6 group + PSMC2 group
* SNCA -| HSPA5
* HSPA5 -| ATF6A; ERN1; EIF2AK3
* ATF6A => DDIT3
* EIF2AK3 -> EIF2S1
* EIF2S1 -> ATF4
* ATF4 => DDIT3
* ERN1 -> XBP1
* Adenosine -> ADORA2A
* ADORA2A -> GNAL/GNAS
* GNAL/GNAS -> ADCY5
* ADCY5 -> 3',5'-Cyclic AMP
* 3',5'-Cyclic AMP -> PKA
* Calcium cation -> CALM
* CALM -> CAMK2
* CAMK2 -> MAPT (phosphorylation)
* PARK2 -> PLCG1
* PLCG1 -> D-myo-Inositol 1,4,5-trisphosphate; Diacylglycerol
* D-myo-Inositol 1,4,5-trisphosphate -> ITPR1/ITPR2/ITPR3
* ITPR1/ITPR2/ITPR3 -> Calcium cation
* PARK2 -/- MAO
* SNCA -/- TH
* Dopamine -/- DRD2; DRD1
* DRD2 -/- GNAI
* GNAI -/- ADCY5
* DRD1 -/- GNAL/GNAS
* GNAL/GNAS -/- ADCY5
* ADCY5 -/- 3',5'-Cyclic AMP
* 3',5'-Cyclic AMP -/- PKA
* SNCA -| SLC18A1_2
* Rotenone -| ND1 group (ND1, ND2, ND3, ND4, ND4L, ND5, ND6, NDUFV1, NDUFV2, NDUFV3, NDUFA1, NDUFA2, NDUFA3, NDUFA4, NDUFA5, NDUFA6, NDUFA7, NDUFA8, NDUFA9, NDUFA10, NDUFAB1, NDUFA11, NDUFA12, NDUFA13, NDUFB1, NDUFB2, NDUFB3, NDUFB4, NDUFB5, NDUFB6, NDUFB7, NDUFB8, NDUFB9, NDUFB10, NDUFB11, NDUFS1, NDUFS2, NDUFS3, NDUFS4, NDUFS5, NDUFS6, NDUFS7, NDUFS8, NDUFC1, NDUFC2)
* Manganese -| SDHA group (SDHA, SDHB, SDHC, SDHD)
* 1-Methyl-4-phenylpyridinium -| ND1 group
* PINK1 -| ND1 group
* SNCA -| ND1 group
* Calcium cation -> VDAC1 group (VDAC1, SLC25A4S, PPIF, VDAC2, VDAC3)
* VDAC1 group -> CYC
* CYC -> CASP9
* CASP9 -> CASP3
* TRAP1 -| CYC
* PINK1 -/- HTRA2
* HTRA2 -| CYC
* APAF1 -> CASP9
* Maneb -| UQCRFS1 group (UQCRFS1, CYTB, CYC1, QCR1, QCR2, QCR6, QCR7, QCR8, QCR9, QCR10)
* PINK1 -/- PARK2
* PARK2 -/- MFN1/MFN2
* PARK7 -/- BCL2L1
* BCL2L1 -/- BAX
* BAX -> CYC
* PARK2 -/- BAX
* SNCA -| KIF5/KLC
* Paraquat -> Reactive oxygen species (indirect effect)
* Reactive oxygen species -| KLHL19; TXN
* TXN -| the complex of DAXX + MAP3K5
* the complex of DAXX + MAP3K5 -> JNK
* KLHL19 -| NFE2L2
* NFE2L2 => TXN
* TUBA --- TUBB
* DAXX -/- PARK7; TP53
* PARK7 -/- the complex of DAXX + MAP3K5; NFE2L2; TP53
* TP53 => DUSP1

## Orthologs on the map
* succinate dehydrogenase (ubiquinone) flavoprotein subunit (SDHA, SDH1, K00234) [EC 1.3.5.1]: human SDHA; budding yeast SDH9, SDH1
* succinate dehydrogenase (ubiquinone) iron-sulfur subunit (SDHB, SDH2, K00235) [EC 1.3.5.1]: human SDHB; budding yeast SDH2
* succinate dehydrogenase (ubiquinone) cytochrome b560 subunit (SDHC, SDH3, K00236): human SDHC; budding yeast SDH3, SHH3
* succinate dehydrogenase (ubiquinone) membrane anchor subunit (SDHD, SDH4, K00237): human SDHD; budding yeast SDH4, SHH4
* monoamine oxidase (MAO, aofH, K00274) [EC 1.4.3.4]: human MAOA, MAOB
* ubiquinol-cytochrome c reductase iron-sulfur subunit (UQCRFS1, RIP1, K00411) [EC 7.1.1.8]: human UQCRFS1; budding yeast RIP1
* ubiquinol-cytochrome c reductase cytochrome b subunit (CYTB, petB, K00412): human MT-CYB; budding yeast COB, BI2, BI3, BI4
* ubiquinol-cytochrome c reductase cytochrome c1 subunit (CYC1, CYT1, K00413): human CYC1; budding yeast CYT1
* ubiquinol-cytochrome c reductase core subunit 1 (QCR1, UQCRC1, K00414): human UQCRC1; budding yeast COR1
* ubiquinol-cytochrome c reductase core subunit 2 (QCR2, UQCRC2, K00415): human UQCRC2; budding yeast QCR2
* ubiquinol-cytochrome c reductase subunit 6 (QCR6, UQCRH, K00416): human UQCRHL, UQCRH; budding yeast QCR6
* ubiquinol-cytochrome c reductase subunit 7 (QCR7, UQCRB, K00417): human UQCRB; budding yeast QCR7
* ubiquinol-cytochrome c reductase subunit 8 (QCR8, UQCRQ, K00418): human UQCRQ; budding yeast QCR8
* ubiquinol-cytochrome c reductase subunit 9 (QCR9, UCRC, K00419): human UQCR10; budding yeast QCR9
* ubiquinol-cytochrome c reductase subunit 10 (QCR10, UQCR, K00420): human UQCR11; budding yeast QCR10
* tyrosine 3-monooxygenase (TH, K00501) [EC 1.14.16.2]: human TH
* phosphatidylinositol phospholipase C, gamma-1 (PLCG1, K01116) [EC 3.1.4.11]: human PLCG1
* apoptotic protease-activating factor (APAF1, K02084): human APAF1
* F-type H+-transporting ATPase subunit 8 (ATPeF08, MTATP8, K02125): human MT-ATP8; budding yeast ATP8
* F-type H+-transporting ATPase subunit a (ATPeF0A, MTATP6, K02126): human MT-ATP6; budding yeast ATP6
* F-type H+-transporting ATPase subunit b (ATPeF0B, ATP5F1, K02127): human ATP5PB; budding yeast ATP4
* F-type H+-transporting ATPase subunit c (ATPeF0C, ATP5G, K02128): human ATP5MC1, ATP5MC2, ATP5MC3; budding yeast OLI1
* F-type H+-transporting ATPase subunit 6 (ATPeF0F6, ATP5J, K02131): human ATP5PF
* F-type H+-transporting ATPase subunit alpha (ATPeF1A, ATP5A1, K02132): human ATP5F1A; budding yeast ATP1
* F-type H+-transporting ATPase subunit beta (ATPeF1B, ATP5B, K02133) [EC 7.1.2.2]: human ATP5F1B; budding yeast ATP2
* F-type H+-transporting ATPase subunit delta (ATPeF1D, ATP5D, K02134): human ATP5F1D; budding yeast ATP16
* F-type H+-transporting ATPase subunit epsilon (ATPeF1E, ATP5E, K02135): human ATP5F1E; budding yeast ATP15
* F-type H+-transporting ATPase subunit gamma (ATPeF1G, ATP5C1, K02136): human ATP5F1C; budding yeast ATP3
* F-type H+-transporting ATPase subunit O (ATPeF0O, ATP5O, K02137): human ATP5PO; budding yeast ATP5
* F-type H+-transporting ATPase subunit d (ATPeF0D, ATP5H, K02138): human ATP5PD; budding yeast ATP7
* apoptosis regulator BAX (BAX, K02159): human BAX
* calmodulin (CALM, K02183): human CALML6, CALML5, CALM1, CALM2, CALM3, CALML3, CALML4; budding yeast CMD1
* caspase 3 (CASP3, K02187) [EC 3.4.22.56]: human CASP3
* cytochrome c oxidase subunit 1 (COX1, K02256) [EC 7.1.1.9]: human MT-CO1; budding yeast COX1, AI4, AI5_ALPHA
* cytochrome c oxidase subunit 2 (COX2, K02261): human MT-CO2; budding yeast COX2
* cytochrome c oxidase subunit 3 (COX3, K02262): human MT-CO3; budding yeast COX3
* cytochrome c oxidase subunit 4 (COX4, K02263): human COX4I1, COX4I2; budding yeast COX5B, COX5A
* cytochrome c oxidase subunit 5a (COX5A, K02264): human COX5A; budding yeast COX6
* cytochrome c oxidase subunit 5b (COX5B, K02265): human COX5B; budding yeast COX4
* cytochrome c oxidase subunit 6a (COX6A, K02266): human COX6A1, COX6A2; budding yeast COX13
* cytochrome c oxidase subunit 6b (COX6B, K02267): human COX6B2, COX6B1; budding yeast COX12
* cytochrome c oxidase subunit 6c (COX6C, K02268): human COX6C
* cytochrome c oxidase subunit 7a (COX7A, K02270): human COX7A1, COX7A2, COX7A2L
* cytochrome c oxidase subunit 7b (COX7B, K02271): human COX7B, COX7B2
* cytochrome c oxidase subunit 7c (COX7C, K02272): human COX7C; budding yeast COX8
* cytochrome c oxidase subunit 8 (COX8, K02273): human COX8A, COX8C
* death-associated protein 6 (DAXX, K02308): human DAXX
* 20S proteasome subunit alpha 6 (PSMA1, K02725) [EC 3.4.25.1]: human PSMA1; budding yeast PRE5
* 20S proteasome subunit alpha 2 (PSMA2, K02726) [EC 3.4.25.1]: human PSMA2; budding yeast PRE8
* 20S proteasome subunit alpha 7 (PSMA3, K02727) [EC 3.4.25.1]: human PSMA3; budding yeast PRE10
* 20S proteasome subunit alpha 3 (PSMA4, K02728) [EC 3.4.25.1]: human PSMA4; budding yeast PRE9
* 20S proteasome subunit alpha 5 (PSMA5, K02729) [EC 3.4.25.1]: human PSMA5; budding yeast PUP2
* 20S proteasome subunit alpha 1 (PSMA6, K02730) [EC 3.4.25.1]: human PSMA6; budding yeast SCL1
* 20S proteasome subunit alpha 4 (PSMA7, K02731) [EC 3.4.25.1]: human PSMA8, PSMA7; budding yeast PRE6
* 20S proteasome subunit beta 6 (PSMB1, K02732) [EC 3.4.25.1]: human PSMB1; budding yeast PRE7
* 20S proteasome subunit beta 4 (PSMB2, K02734) [EC 3.4.25.1]: human PSMB2; budding yeast PRE1
* 20S proteasome subunit beta 3 (PSMB3, K02735) [EC 3.4.25.1]: human PSMB3; budding yeast PUP3
* 20S proteasome subunit beta 7 (PSMB4, K02736) [EC 3.4.25.1]: human PSMB4; budding yeast PRE4
* 20S proteasome subunit beta 5 (PSMB5, K02737) [EC 3.4.25.1]: human PSMB5; budding yeast PRE2
* 20S proteasome subunit beta 1 (PSMB6, K02738) [EC 3.4.25.1]: human PSMB6; budding yeast PRE3
* 20S proteasome subunit beta 2 (PSMB7, K02739) [EC 3.4.25.1]: human PSMB7; budding yeast PUP1
* ubiquitin-large subunit ribosomal protein L40e (RP-L40e, RPL40, K02927): human UBA52; budding yeast RPL40A, RPL40B
* ubiquitin-small subunit ribosomal protein S27Ae (RP-S27Ae, RPS27A, K02977): human RPS27A; budding yeast RPS31
* 26S proteasome regulatory subunit N1 (PSMD2, RPN1, K03028): human PSMD2; budding yeast RPN1
* 26S proteasome regulatory subunit N10 (PSMD4, RPN10, K03029): human PSMD4; budding yeast RPN10
* 26S proteasome regulatory subunit N11 (PSMD14, RPN11, K03030): human PSMD14; budding yeast RPN11
* 26S proteasome regulatory subunit N12 (PSMD8, RPN12, K03031): human PSMD8; budding yeast RPN12
* 26S proteasome regulatory subunit N2 (PSMD1, RPN2, K03032): human PSMD1; budding yeast RPN2
* 26S proteasome regulatory subunit N3 (PSMD3, RPN3, K03033): human PSMD3; budding yeast RPN3
* 26S proteasome regulatory subunit N5 (PSMD12, RPN5, K03035): human PSMD12; budding yeast RPN5
* 26S proteasome regulatory subunit N6 (PSMD11, RPN6, K03036): human PSMD11; budding yeast RPN6
* 26S proteasome regulatory subunit N7 (PSMD6, RPN7, K03037): human PSMD6; budding yeast RPN7
* 26S proteasome regulatory subunit N8 (PSMD7, RPN8, K03038): human PSMD7; budding yeast RPN8
* 26S proteasome regulatory subunit N9 (PSMD13, RPN9, K03039): human PSMD13; budding yeast RPN9
* 26S proteasome regulatory subunit T1 (PSMC2, RPT1, K03061): human PSMC2; budding yeast RPT1
* 26S proteasome regulatory subunit T2 (PSMC1, RPT2, K03062): human PSMC1; budding yeast RPT2
* 26S proteasome regulatory subunit T3 (PSMC4, RPT3, K03063): human PSMC4; budding yeast RPT3
* 26S proteasome regulatory subunit T4 (PSMC6, RPT4, K03064): human PSMC6; budding yeast RPT4
* 26S proteasome regulatory subunit T5 (PSMC3, RPT5, K03065): human PSMC3; budding yeast RPT5
* 26S proteasome regulatory subunit T6 (PSMC5, RPT6, K03066): human PSMC5; budding yeast RPT6
* ubiquitin-activating enzyme E1 (UBE1, UBA1, K03178) [EC 6.2.1.45]: human UBA1; budding yeast UBA1
* translation initiation factor 2 subunit 1 (EIF2S1, K03237): human EIF2S1; budding yeast SUI2
* thioredoxin (TXN, trxA, K03671): human TXN2, TXN; budding yeast TRX3, TRX2, TRX1; E. coli trxA
* NADH-ubiquinone oxidoreductase chain 1 (ND1, K03878) [EC 7.1.1.2]: human MT-ND1
* NADH-ubiquinone oxidoreductase chain 2 (ND2, K03879) [EC 7.1.1.2]: human MT-ND2
* NADH-ubiquinone oxidoreductase chain 3 (ND3, K03880) [EC 7.1.1.2]: human MT-ND3
* NADH-ubiquinone oxidoreductase chain 4 (ND4, K03881) [EC 7.1.1.2]: human MT-ND4
* NADH-ubiquinone oxidoreductase chain 4L (ND4L, K03882) [EC 7.1.1.2]: human MT-ND4L
* NADH-ubiquinone oxidoreductase chain 5 (ND5, K03883) [EC 7.1.1.2]: human MT-ND5
* NADH-ubiquinone oxidoreductase chain 6 (ND6, K03884) [EC 7.1.1.2]: human MT-ND6
* NADH dehydrogenase (ubiquinone) Fe-S protein 1 (NDUFS1, K03934) [EC 7.1.1.2]: human NDUFS1
* NADH dehydrogenase (ubiquinone) Fe-S protein 2 (NDUFS2, K03935) [EC 7.1.1.2]: human NDUFS2
* NADH dehydrogenase (ubiquinone) Fe-S protein 3 (NDUFS3, K03936) [EC 7.1.1.2]: human NDUFS3
* NADH dehydrogenase (ubiquinone) Fe-S protein 4 (NDUFS4, K03937): human NDUFS4
* NADH dehydrogenase (ubiquinone) Fe-S protein 5 (NDUFS5, K03938): human NDUFS5
* NADH dehydrogenase (ubiquinone) Fe-S protein 6 (NDUFS6, K03939): human NDUFS6
* NADH dehydrogenase (ubiquinone) Fe-S protein 7 (NDUFS7, K03940) [EC 7.1.1.2]: human NDUFS7
* NADH dehydrogenase (ubiquinone) Fe-S protein 8 (NDUFS8, K03941) [EC 7.1.1.2]: human NDUFS8
* NADH dehydrogenase (ubiquinone) flavoprotein 1 (NDUFV1, K03942) [EC 7.1.1.2]: human NDUFV1
* NADH dehydrogenase (ubiquinone) flavoprotein 2 (NDUFV2, K03943) [EC 7.1.1.2]: human NDUFV2
* NADH dehydrogenase (ubiquinone) flavoprotein 3 (NDUFV3, K03944): human NDUFV3
* NADH dehydrogenase (ubiquinone) 1 alpha subcomplex subunit 1 (NDUFA1, K03945): human NDUFA1
* NADH dehydrogenase (ubiquinone) 1 alpha subcomplex subunit 2 (NDUFA2, K03946): human NDUFA2
* NADH dehydrogenase (ubiquinone) 1 alpha subcomplex subunit 3 (NDUFA3, K03947): human NDUFA3
* NADH dehydrogenase (ubiquinone) 1 alpha subcomplex subunit 4 (NDUFA4, K03948): human 107984365, COXFA4, COXFA4L2
* NADH dehydrogenase (ubiquinone) 1 alpha subcomplex subunit 5 (NDUFA5, K03949): human NDUFA5
* NADH dehydrogenase (ubiquinone) 1 alpha subcomplex subunit 6 (NDUFA6, K03950): human NDUFA6
* NADH dehydrogenase (ubiquinone) 1 alpha subcomplex subunit 7 (NDUFA7, K03951): human NDUFA7
* NADH dehydrogenase (ubiquinone) 1 alpha subcomplex subunit 8 (NDUFA8, K03952): human NDUFA8
* NADH dehydrogenase (ubiquinone) 1 alpha subcomplex subunit 9 (NDUFA9, K03953): human NDUFA9
* NADH dehydrogenase (ubiquinone) 1 alpha subcomplex subunit 10 (NDUFA10, K03954): human NDUFA10
* NADH dehydrogenase (ubiquinone) 1 alpha/beta subcomplex 1, acyl-carrier protein (NDUFAB1, K03955): human NDUFAB1; budding yeast ACP1
* NADH dehydrogenase (ubiquinone) 1 alpha subcomplex subunit 11 (NDUFA11, K03956): human NDUFA11
* NADH dehydrogenase (ubiquinone) 1 beta subcomplex subunit 1 (NDUFB1, K03957): human NDUFB1
* NADH dehydrogenase (ubiquinone) 1 beta subcomplex subunit 2 (NDUFB2, K03958): human NDUFB2
* NADH dehydrogenase (ubiquinone) 1 beta subcomplex subunit 3 (NDUFB3, K03959): human NDUFB3
* NADH dehydrogenase (ubiquinone) 1 beta subcomplex subunit 4 (NDUFB4, K03960): human NDUFB4
* NADH dehydrogenase (ubiquinone) 1 beta subcomplex subunit 5 (NDUFB5, K03961): human NDUFB5
* NADH dehydrogenase (ubiquinone) 1 beta subcomplex subunit 6 (NDUFB6, K03962): human NDUFB6
* NADH dehydrogenase (ubiquinone) 1 beta subcomplex subunit 7 (NDUFB7, K03963): human NDUFB7
* NADH dehydrogenase (ubiquinone) 1 beta subcomplex subunit 8 (NDUFB8, K03964): human NDUFB8
* NADH dehydrogenase (ubiquinone) 1 beta subcomplex subunit 9 (NDUFB9, K03965): human NDUFB9
* NADH dehydrogenase (ubiquinone) 1 beta subcomplex subunit 10 (NDUFB10, K03966): human NDUFB10
* NADH dehydrogenase (ubiquinone) 1 subunit C1 (NDUFC1, K03967): human NDUFC1
* NADH dehydrogenase (ubiquinone) 1 subunit C2 (NDUFC2, K03968): human NDUFC2-KCTD14, NDUFC2
* dopamine receptor D1 (DRD1, K04144): human DRD1
* dopamine receptor D2 (DRD2, K04145): human DRD2
* prosaposin receptor (GPR37, K04243): human GPR37
* adenosine receptor A2a (ADORA2A, ADOR, K04266): human ADORA2A
* protein kinase A (PKA, K04345) [EC 2.7.11.11]: human PRKACA, PRKACB, PRKACG, PRKX; budding yeast TPK1, TPK3, TPK2
* cyclic AMP-dependent transcription factor ATF-4 (ATF4, CREB2, K04374): human ATF4
* microtubule-associated protein tau (MAPT, TAU, K04380): human MAPT
* caspase 9 (CASP9, K04399) [EC 3.4.22.62]: human CASP9
* mitogen-activated protein kinase kinase kinase 5 (MAP3K5, ASK1, K04426) [EC 2.7.11.25]: human MAP3K5
* mitogen-activated protein kinase 8/9/10 (c-Jun N-terminal kinase) (JNK, K04440) [EC 2.7.11.24]: human MAPK8, MAPK9, MAPK10
* tumor protein p53 (TP53, P53, K04451): human TP53
* DNA damage-inducible transcript 3 (DDIT3, CHOP, K04452): human DDIT3
* calcium/calmodulin-dependent protein kinase (CaM kinase) II (CAMK2, K04515) [EC 2.7.11.17]: human CAMK2A, CAMK2B, CAMK2D, CAMK2G
* alpha-synuclein (SNCA, K04528): human SNCA
* ubiquitin-conjugating enzyme E2 L3 (UBE2L3, UBCH7, K04552) [EC 2.3.2.23]: human UBE2L3
* ubiquitin/ISG15-conjugating enzyme E2 L6 (UBE2L6, UBCH8, K04553) [EC 2.3.2.23]: human UBE2L6
* ubiquitin-conjugating enzyme E2 J2 (UBE2J2, NCUBE2, K04554) [EC 2.3.2.23]: human UBE2J2; budding yeast UBC6
* ubiquitin-conjugating enzyme E2 G2 (UBE2G2, UBC7, K04555) [EC 2.3.2.23]: human UBE2G2; budding yeast UBC7
* parkin (PARK2, K04556) [EC 2.3.2.31]: human PRKN
* septin 5 (SEPT5, PNUTL1, K04557): human SEPTIN5
* synphilin-1 (SNCAIP, K04558): human SNCAIP
* superoxide dismutase, Cu-Zn family (SOD1, K04565) [EC 1.15.1.1]: human SOD1; budding yeast SOD1; E. coli sodC
* Bcl-2-like 1 (apoptosis regulator Bcl-X) (BCL2L1, bcl-xL, K04570): human BCL2L1
* guanine nucleotide-binding protein G(i) subunit alpha (GNAI, K04630): human GNAI1, GNAI2, GNAI3; budding yeast GPA2
* guanine nucleotide-binding protein G(s) subunit alpha (GNAS, K04632): human GNAS
* guanine nucleotide-binding protein G(olf) subunit alpha (GNAL, K04633): human GNAL
* inositol 1,4,5-triphosphate receptor type 1 (ITPR1, K04958): human ITPR1
* inositol 1,4,5-triphosphate receptor type 2 (ITPR2, K04959): human ITPR2
* inositol 1,4,5-triphosphate receptor type 3 (ITPR3, K04960): human ITPR3
* ryanodine receptor 3 (RYR3, K04963): human RYR3
* solute carrier family 6 (neurotransmitter transporter, dopamine) member 3 (SLC6A3, DAT, K05036): human SLC6A3
* ubiquitin carboxyl-terminal hydrolase L1 (UCHL1, K05611) [EC 3.4.19.12]: human UCHL1
* nuclear factor erythroid 2-related factor 2 (NFE2L2, NRF2, K05638): human NFE2L2
* protein DJ-1 (PARK7, K05687) [EC 3.5.1.124]: human PARK7
* PTEN induced putative kinase 1 (PINK1, K05688) [EC 2.7.11.1]: human PINK1
* voltage-dependent anion channel protein 1 (VDAC1, K05862): human VDAC1
* solute carrier family 25 (mitochondrial adenine nucleotide translocator), member 4/5/6/31 (SLC25A4S, ANT, K05863): human SLC25A4, SLC25A5, SLC25A6, SLC25A31; budding yeast PET9, AAC3, AAC1
* mitofusin 2 (MFN2, FZO1, K06030) [EC 3.6.5.-]: human MFN2; budding yeast FZO1
* 26S proteasome regulatory subunit N13 (RPN13, K06691): human ADRM1; budding yeast RPN13
* 26S proteasome regulatory subunit N4 (PSMD9, RPN4, K06693): human PSMD9; budding yeast NAS2
* tubulin alpha (TUBA, K07374): human TUBA1B, TUBA3E, TUBA3D, TUBA8, TUBA4A, TUBA3C, TUBA1A, TUBAL3, TUBA4B, TUBA1C; budding yeast TUB1, TUB3
* tubulin beta (TUBB, K07375): human TUBB3, TUBB4A, TUBB4B, 124908013, 124908015, 124908041, TUBB, TUBB8B, TUBB8, TUBB2B, TUBB2A, TUBB1, TUBB6; budding yeast TUB2
* adenylate cyclase 5 (ADCY5, K08045) [EC 4.6.1.1]: human ADCY5
* MFS transporter, DHA1 family, solute carrier family 18 (vesicular amine transporter), member A1/2 (SLC18A1_2, VMAT, K08155): human SLC18A1, SLC18A2
* HtrA serine peptidase 2 (HTRA2, PRSS25, K08669) [EC 3.4.21.108]: human HTRA2
* cytochrome c (CYC, K08738): human CYCS; budding yeast CYC7, CYC1
* ubiquitin B/C (UBB_C, K08770): human UBB, UBC; budding yeast UBI4
* leucine-rich repeat kinase 2 (LRRK2, K08844) [EC 2.7.11.1]: human LRRK2
* serine/threonine-protein kinase/endoribonuclease IRE1 (ERN1, K08852) [EC 2.7.11.1, 3.1.26.-]: human ERN1; budding yeast IRE1
* eukaryotic translation initiation factor 2-alpha kinase 3 (EIF2AK3, PERK, K08860) [EC 2.7.11.1]: human EIF2AK3
* X box-binding protein 1 (XBP1, K09027): human XBP1
* cyclic AMP-dependent transcription factor ATF-6 alpha (ATF6A, K09054): human ATF6
* TNF receptor-associated protein 1 (TRAP1, HSP75, K09488): human TRAP1
* endoplasmic reticulum chaperone BiP (HSPA5, BIP, K09490) [EC 5.6.1.10]: human HSPA5; budding yeast KAR2
* peptidyl-prolyl isomerase F (cyclophilin D) (PPIF, K09565) [EC 5.2.1.8]: human PPIF
* kinesin family member 5 (plus-end-directed kinesin ATPase) (KIF5, K10396) [EC 5.6.1.3]: human KIF5A, KIF5B, KIF5C; budding yeast SMY1
* kinesin light chain (KLC, K10407): human KLC3, KLC1, KLC2, KLC4
* kelch-like protein 19 (KLHL19, KEAP1, K10456): human KEAP1
* ubiquitin-conjugating enzyme E2 G1 (UBE2G1, UBC7, K10575) [EC 2.3.2.23]: human UBE2G1
* ubiquitin-conjugating enzyme E2 J1 (UBE2J1, NCUBE1, K10578) [EC 2.3.2.23]: human UBE2J1
* ubiquitin-activating enzyme E1-like (UBE1L, UBA7, K10698) [EC 6.2.1.45]: human UBA7
* 26 proteasome complex subunit DSS1 (SHFM1, DSS1, K10881): human SEM1; budding yeast SEM1
* NADH dehydrogenase (ubiquinone) 1 beta subcomplex subunit 11 (NDUFB11, K11351): human NDUFB11
* NADH dehydrogenase (ubiquinone) 1 alpha subcomplex subunit 12 (NDUFA12, K11352): human NDUFA12
* NADH dehydrogenase (ubiquinone) 1 alpha subcomplex subunit 13 (NDUFA13, K11353): human NDUFA13
* solute carrier family 39 (zinc transporter), member 1/2/3 (SLC39A1_2_3, ZIP1_2_3, K14709): human SLC39A1, SLC39A3, SLC39A2; budding yeast ZRT1, ZRT2
* solute carrier family 39 (zinc transporter), member 4 (SLC39A4, ZIP4, K14710): human SLC39A4
* solute carrier family 39 (zinc transporter), member 5 (SLC39A5, ZIP5, K14711): human SLC39A5
* solute carrier family 39 (zinc transporter), member 6 (SLC39A6, LIV1, K14712): human SLC39A6
* solute carrier family 39 (zinc transporter), member 7 (SLC39A7, KE4, K14713): human SLC39A7; budding yeast YKE4
* solute carrier family 39 (zinc transporter), member 8 (SLC39A8, ZIP8, K14714): human SLC39A8
* solute carrier family 39 (zinc transporter), member 9 (SLC39A9, ZIP9, K14715): human SLC39A9; budding yeast ATX2
* solute carrier family 39 (zinc transporter), member 10 (SLC39A10, ZIP10, K14716): human SLC39A10
* solute carrier family 39 (zinc transporter), member 11 (SLC39A11, ZIP11, K14717): human SLC39A11
* solute carrier family 39 (zinc transporter), member 12 (SLC39A12, ZIP12, K14718): human SLC39A12
* solute carrier family 39 (zinc transporter), member 13 (SLC39A13, ZIP13, K14719): human SLC39A13
* solute carrier family 39 (zinc transporter), member 14 (SLC39A14, ZIP14, K14720): human SLC39A14
* voltage-dependent anion channel protein 2 (VDAC2, K15040): human VDAC2; budding yeast POR2, POR1
* voltage-dependent anion channel protein 3 (VDAC3, K15041): human VDAC3
* calcium uniporter protein, mitochondrial (MCU, K20858): human MCU
* dual specificity protein phosphatase 1 (DUSP1, K21278) [EC 3.1.3.16, 3.1.3.48]: human DUSP1
* mitofusin 1 (MFN1, K21356) [EC 3.6.5.-]: human MFN1
* natural resistance-associated macrophage protein 2 (SLC11A2, DMT1, K21398): human SLC11A2

## Compounds
* ATP (C00002)
* Oxygen (C00007)
* ADP (C00008)
* Orthophosphate (C00009)
* Diphosphate (C00013)
* AMP (C00020)
* Hydrogen peroxide (C00027)
* Manganese (C00034)
* Calcium cation (C00076)
* L-Tyrosine (C00082)
* Diacylglycerol (C00165)
* Adenosine (C00212)
* 3,4-Dihydroxy-L-phenylalanine (C00355)
* 3',5'-Cyclic AMP (C00575)
* Superoxide (C00704)
* D-myo-Inositol 1,4,5-trisphosphate (C01245)
* Dopamine (C03758)
* 3,4-Dihydroxyphenylacetaldehyde (C04043)
* 1-Methyl-4-phenyl-1,2,3,6-tetrahydropyridine (C04599)
* Rotenone (C07593)
* 1-Methyl-4-phenylpyridinium (C11310)
* Paraquat (C14701)
* Maneb (C15231)
* Hydroxyl radical (C16844)
* Dopamine quinone (C17755)
* Reactive oxygen species (C22381)

## Network elements (human)
* Mutation-inactivated PRKN to Parkin-mediated ubiquitination (N01020)
* Mutation-inactivated PRKN to Parkin-mediated ubiquitination (N01022)
* Mutation-inactivated PRKN to Parkin-mediated ubiquitination (N01024)
* Mutation-inactivated PRKN to Parkin-mediated ubiquitination (N01026)
* Mutation-inactivated UCHL1 to UCHL1-mediated hydrolysis (N01028)
* Mutation-caused aberrant SNCA to 26S proteasome-mediated protein degradation (N01030)
* Mutation-caused aberrant SNCA to VGCC-Ca2+ -apoptotic pathway (N01031)
* Mutation-inactivated PRKN to mGluR1 signaling pathway (N01032)
* Mutation-caused aberrant SNCA to ATF6-mediated transcription (N01033)
* Mutation-caused aberrant SNCA to IRE1a-XBP1 signaling pathway (N01034)
* Mutation-caused aberrant SNCA to PERK-ATF4 signaling pathway (N01035)
* Mutation-caused aberrant SNCA to L-DOPA generation (N01037)
* Mutation-inactivated PRKN to DOPAL generation (N01039)
* Mutation-caused aberrant SNCA to transport of dopamine (N01041)
* Mutation-caused aberrant SNCA to electron transfer in Complex I (N01042)
* Mutation-inactivated PINK1 to electron transfer in Complex I (N01043)
* MPP+ to electron transfer in Complex I (N01044)
* Rotenone to electron transfer in Complex I (N01045)
* Maneb to electron transfer in Complex III (N01046)
* Mutation-activated LRRK2 to intrinsic apoptotic pathway (N01047)
* Mutation-inactivated PINK1 to intrinsic apoptotic pathway (N01048)
* Mutation-inactivated PRKN to intrinsic apoptotic pathway (N01049)
* Mutation-inactivated PINK1 to intrinsic apoptotic pathway (N01050)
* Mutation-inactivated DJ1 to intrinsic apoptotic pathway (N01051)
* Mutation-inactivated PINK1 to PINK1-Parkin-mediated MFN2 degradation (N01053)
* Mutation-inactivated PRKN to PINK1-Parkin-mediated MFN2 degradation (N01054)
* Mutation-caused aberrant SNCA to anterograde axonal transport (N01055)
* Mutation-inactivated DJ1 to FAS-JNK signaling patwhay (N01057)
* Mutation-inactivated DJ1 to to p53-mediated transcription (N01058)
* Mutation-inactivated DJ1 to KEAP1-NRF2 signaling pathway (N01059)
* Manganese to electron transfer in Complex II (N01402)
* Paraquat to FAS-JNK signaling pathway (N01417)

## Diseases
* Parkinson disease (H00057)

## Related pathways
* Oxidative phosphorylation (map00190)
* Tyrosine metabolism (map00350)
* Proteasome (map03050)
* Calcium signaling pathway (map04020)
* Ubiquitin mediated proteolysis (map04120)
* Mitophagy - animal (map04137)
* Protein processing in endoplasmic reticulum (map04141)
* Apoptosis (map04210)
* Dopaminergic synapse (map04728)

## References
* Abou-Sleiman PM et al. Expanding insights of mitochondrial dysfunction in Parkinson's disease. Nat Rev Neurosci 7:207-19 (2006) doi:10.1038/nrn1868
* Lim KL and Lim TM. Molecular mechanisms of neurodegeneration in Parkinson's disease: clues from Mendelian syndromes. IUBMB Life 55:315-22 (2003) doi:10.1080/1521654031000153030
* Bobela W et al. Alphalpha-Synuclein as a Mediator in the Interplay between Aging and Parkinson's Disease. Biomolecules 5:2675-700 (2015) doi:10.3390/biom5042675
* Eriksen JL et al. Molecular pathogenesis of Parkinson disease. Arch Neurol 62:353-7 (2005) doi:10.1001/archneur.62.3.353
* Olanow CW and McNaught KS. Ubiquitin-proteasome system and Parkinson's disease. Mov Disord 21:1806-23 (2006) doi:10.1002/mds.21013
* Lim KL and Tan JM. Role of the ubiquitin proteasome system in Parkinson's disease. BMC Biochem 8 Suppl 1:S13 (2007) doi:10.1186/1471-2091-8-S1-S13
* Maiti P et al. Current understanding of the molecular mechanisms in Parkinson's disease: Targets for potential treatments. Transl Neurodegener 6:28 (2017) doi:10.1186/s40035-017-0099-z
* Dev KK et al. Part I: parkin-associated proteins and Parkinson's disease. Neuropharmacology 45:1-13 (2003) doi:10.1016/s0028-3908(02)00337-4
* Obeso JA et al. Missing pieces in the Parkinson's disease puzzle. Nat Med 16:653-61 (2010) doi:10.1038/nm.2165
* Cali T et al. Calcium signaling in Parkinson's disease. Cell Tissue Res 357:439-54 (2014) doi:10.1007/s00441-014-1866-0
* Bezprozvanny I. Calcium signaling and neurodegenerative diseases. Trends Mol Med 15:89-100 (2009) doi:10.1016/j.molmed.2009.01.001
* Zaichick SV et al. The role of Ca(2+) signaling in Parkinson's disease. Dis Model Mech 10:519-535 (2017) doi:10.1242/dmm.028738
* Ludtmann MHR and Abramov AY. Mitochondrial calcium imbalance in Parkinson's disease. Neurosci Lett 663:86-90 (2018) doi:10.1016/j.neulet.2017.08.044
* Sandebring A et al. Parkin deficiency disrupts calcium homeostasis by modulating phospholipase C signalling. FEBS J 276:5041-52 (2009) doi:10.1111/j.1742-4658.2009.07201.x
* Mercado G et al. An ERcentric view of Parkinson's disease. Trends Mol Med 19:165-75 (2013) doi:10.1016/j.molmed.2012.12.005
* Mercado G et al. ER stress and Parkinson's disease: Pathological inputs that converge into the secretory pathway. Brain Res 1648:626-632 (2016) doi:10.1016/j.brainres.2016.04.042
* Tsujii S et al. Modulation of endoplasmic reticulum stress in Parkinson's disease. Eur J Pharmacol 765:154-6 (2015) doi:10.1016/j.ejphar.2015.08.033
* Shah A et al. Oxyresveratrol exerts ATF4- and Grp78-mediated neuroprotection against endoplasmic reticulum stress in experimental Parkinson's disease. Nutr Neurosci 1-16 (2019) doi:10.1080/1028415X.2019.1613764
* Segura-Aguilar J et al. Protective and toxic roles of dopamine in Parkinson's disease. J Neurochem 129:898-915 (2014) doi:10.1111/jnc.12686
* Jesko H et al. The interplay between parkin and alpha-synuclein; possible implications for the pathogenesis of Parkinson's disease. Acta Neurobiol Exp (Wars) 79:276-289 (2019)
* Perez RG and Hastings TG. Could a loss of alpha-synuclein function put dopaminergic neurons at risk? J Neurochem 89:1318-24 (2004) doi:10.1111/j.1471-4159.2004.02423.x
* Segura-Aguilar J. A new mechanism for protection of dopaminergic neurons mediated by astrocytes. Neural Regen Res 10:1225-7 (2015) doi:10.4103/1673-5374.162750
* Bose A and Beal MF. Mitochondrial dysfunction in Parkinson's disease. J Neurochem 139 Suppl 1:216-231 (2016) doi:10.1111/jnc.13731
* Cieri D et al. Emerging (and converging) pathways in Parkinson's disease: keeping mitochondrial wellness. Biochem Biophys Res Commun 483:1020-1030 (2017) doi:10.1016/j.bbrc.2016.08.153
* Mack JM et al. Melatoninergic System in Parkinson's Disease: From Neuroprotection to the Management of Motor and Nonmotor Symptoms. Oxid Med Cell Longev 2016:3472032 (2016) doi:10.1155/2016/3472032
* Cali T et al. Mitochondria, calcium, and endoplasmic reticulum stress in Parkinson's disease. Biofactors 37:228-40 (2011) doi:10.1002/biof.159
* Gaki GS and Papavassiliou AG. Oxidative stress-induced signaling pathways implicated in the pathogenesis of Parkinson's disease. Neuromolecular Med 16:217-30 (2014) doi:10.1007/s12017-014-8294-x
* Franco-Iborra S et al. The Parkinson Disease Mitochondrial Hypothesis: Where Are We at? Neuroscientist 22:266-77 (2016) doi:10.1177/1073858415574600
* de Vries RL and Przedborski S. Mitophagy and Parkinson's disease: be eaten to stay healthy. Mol Cell Neurosci 55:37-43 (2013) doi:10.1016/j.mcn.2012.07.008
* Deas E et al. Mitophagy and Parkinson's disease: the PINK1-parkin link. Biochim Biophys Acta 1813:623-33 (2011) doi:10.1016/j.bbamcr.2010.08.007
* Pickrell AM and Youle RJ. The roles of PINK1, parkin, and mitochondrial fidelity in Parkinson's disease. Neuron 85:257-73 (2015) doi:10.1016/j.neuron.2014.12.007
* Truban D et al. PINK1, Parkin, and Mitochondrial Quality Control: What can we Learn about Parkinson's Disease Pathobiology? J Parkinsons Dis 7:13-29 (2017) doi:10.3233/JPD-160989
* Biosa A et al. Recent findings on the physiological function of DJ-1: Beyond Parkinson's disease. Neurobiol Dis 108:65-72 (2017) doi:10.1016/j.nbd.2017.08.005
* Oh SE and Mouradian MM. Regulation of Signal Transduction by DJ-1. Adv Exp Med Biol 1037:97-131 (2017) doi:10.1007/978-981-10-6583-5_8
* Dolgacheva LP et al. Role of DJ-1 in the mechanism of pathogenesis of Parkinson's disease. J Bioenerg Biomembr 51:175-188 (2019) doi:10.1007/s10863-019-09798-4
* Melo TQ et al. Alpha-Synuclein Toxicity on Protein Quality Control, Mitochondria and Endoplasmic Reticulum. Neurochem Res 43:2212-2223 (2018) doi:10.1007/s11064-018-2673-x
* Zhai S et al. Dopaminergic modulation of striatal function and Parkinson's disease. J Neural Transm (Vienna) 126:411-422 (2019) doi:10.1007/s00702-019-01997-y
* Parker JG et al. Diametric neural ensemble dynamics in parkinsonian and dyskinetic states. Nature 557:177-182 (2018) doi:10.1038/s41586-018-0090-6
* PubMed ids linked to this entry: 12814656, 12938733, 15189334, 15767499, 16495942, 16972273, 18047737, 19230774, 19663908, 20495568, 20736035, 21674642, 22926193, 23352769, 24522549, 24548101, 24781149, 25611507, 25761946, 26297973, 26487845, 26501339, 27103567, 27546335, 27581196, 27829983, 27911343, 28468938, 28823929, 28838811, 29090092, 29147906, 29720658, 30370500, 30937538, 31054074, 31100053, 31587020
